Pathway figure: Lipid metabolic alterations induced by EPHB2 deficiency in prostate cancer
Paper: Loss of Ephrin B2 Receptor (EPHB2) Sets Lipid Rheostat by Regulating Proteins DGAT1 and ATGL Inducing Lipid Droplet Storage in Prostate Cancer Cells. Alejandro Morales, et al. Lab Invest. ;101(7):921-934. PMC8217088, F6
Candidate Homo sapiens genes, from OCR of the figure and alias matching: EPHB2, DGAT1, DGAT2

Caption: Left. Under normal EPHB2 signaling conditions, the rate of lipogenesis/lipolysis is balanced. Middle. Loss of EPHB2 receptor leads to activation of the TAG pathway with increased expression of genes associated with lipogenesis such as DGAT1 and DGAT2 and simultaneous decreased levels of the lipolysis regulating enzyme ATGL. These changes ultimately tip the lipogenesis/lipolysis balance toward the formation of LDs in the endoplasmic reticulum (ER) and subsequent accumulation in both nuclear and cytoplasmic compartments. This de novo accumulation of LD increases the density and size of newly formed LDs creating a high energy state that can foment the proliferation of prostate cancer cells. Right. Targeting DGAT1 reduces lipogenesis. With DGAT1 inhibition there is a simultaneous increase in lipolysis-regulating ATGL. These changes affect LDs accumulation by increasing lipolysis and releasing FFA. The effects of restoring lipid content have a negative impact on cell proliferation in prostate cancer cells with EPHB2 deficiency (Right). M: cell membrane; C: cytoplasm; N: nucleus; ER: endoplasmic reticulum; TAG: triacylglyceride; LDs: lipid droplets; Rx: DGAT1 specific inhibitor and FFA: free fatty acids.
